L-saccharopine oxidase
Rhea reaction RHEA:28210

Enzyme classification: EC 1.5.3.18, L-saccharopine oxidase
Equation: L-saccharopine + O2 + H2O = (S)-2-amino-6-oxohexanoate + L-glutamate + H2O2
Participants:
- L-saccharopine [L-saccharopinate(1−)]: CHEBI:57951; formula C11H19N2O6, charge -1; SMILES [NH3+][C@@H](CCCC[NH2+][C@@H](CCC(=O)[O-])C(=O)[O-])C(=O)[O-]
- O2 [dioxygen]: CHEBI:15379; formula O2, charge 0; SMILES O=O
- H2O [water]: CHEBI:15377; formula H2O, charge 0; SMILES O
- (S)-2-amino-6-oxohexanoate [L-allysine zwitterion]: CHEBI:58321; formula C6H11NO3, charge 0; SMILES [NH3+][C@@H](CCCC=O)C(=O)[O-]
- L-glutamate [L-glutamate(1−)]: CHEBI:29985; formula C5H8NO4, charge -1; SMILES [NH3+][C@@H](CCC(=O)[O-])C(=O)[O-]
- H2O2 [hydrogen peroxide]: CHEBI:16240; formula H2O2, charge 0; SMILES OO
Reaction SMILES (left to right): [NH3+][C@@H](CCCC[NH2+][C@@H](CCC(=O)[O-])C(=O)[O-])C(=O)[O-].O=O.[H]O[H]>>[H]C(=O)CCC[C@H]([NH3+])C(=O)[O-].[NH3+][C@@H](CCC(=O)[O-])C(=O)[O-].[H]OO[H]
Status: approved, chemically balanced.
Gene Ontology function: GO:0051698 saccharopine oxidase activity
Cross-references: MetaCyc RXN-10744; KEGG R09495

Enzymes curated in Swiss-Prot (1 proteins, 1 organisms):
- Schizosaccharomyces pombe (strain 972 / ATCC 24843) (Fission yeast): fap2, L-saccharopine oxidase (Q9UTM9; experimental; PMID:16233628)

Literature: PMID:16233628, PMID:2394693
